MNXR177613: sinigrase

Reaction: Sugar + Thiols = Thioglucosides + H2O
Not balanced or not checked.
Compounds:
- Sugar (MNXM3094; keggC:C11477)
- Thiols (MNXM683597; seedM:cpd28262), HS*, charge 0, SMILES [*]S[H]
- Thioglucosides (MNXM732628; seedM:cpd28261), C6H11O5S*, charge 0, SMILES [*]SC1O[C@H](CO)[C@@H](O)[C@H](O)[C@H]1O
- H2O (WATER; mnx:WATER), H2O, charge 0, SMILES [H]O[H]
EC numbers: 3.2.1.147 (thioglucosidase)

The same reaction in each source database:
- ModelSEED rxn25945 (sinigrase; RXN-9946.c; myrosinase; sinigrinase; thioglucosidase; thioglucoside glucohydrolase): H2O + Thioglucosides = Sugar + Thiols
- ModelSEED rxn37805 (sinigrase; RXN-9946.r; myrosinase; sinigrinase; thioglucosidase; thioglucoside glucohydrolase): H2O + Thioglucosides = Sugar + Thiols
